Proposed TLR signaling mechanism by CS14K: a hypothetical model of TLR4 signaling, pathway activated by fusion protein, in a MyD88-independent fashion
Adjuvant-like Effect of Vaccinia Virus 14K Protein: A Case Study with Malaria Vaccine Based on the Circumsporozoite Protein. Aneesh Vijayan, et al. J Immunol. ;188(12):6407-6417. PMC4181723, FIGURE 7

Proposed TLR signaling mechanism by CS14K: a hypothetical model of TLR4 signaling, pathway activated by fusion protein, in a MyD88-independent fashion. Inhibition of p65 movement to the nucleus by CS14K prevents the action of NF-κB while activation of IRF-3 and STAT-1 leads to elevated levels of NO, IL-6, and TNF-a, which could inhibit the growth of parasites.

Automatic matches of the figure's words to Homo sapiens gene names (unchecked): MYD88, TRAF6, IRF3, STAT1, TNF
